References for The Triphenylphosphonium Ylide (TPPY) Family (TC 2.B.74)

Kirsanov, R.S., L.S. Khailova, T.I. Rokitskaya, I.R. Iaubasarova, P.A. Nazarov, A.A. Panteleeva, K.G. Lyamzaev, L.B. Popova, G.A. Korshunova, E.A. Kotova, and Y.N. Antonenko. (2023). Ester-stabilized phosphorus ylides as protonophores on bilayer lipid membranes, mitochondria and chloroplasts. Bioelectrochemistry 150: 108369.